Candidate Homo sapiens genes, from OCR of the figure and alias matching: TTN, XBP1, ERN2

Caption: IRE1s from yeast, Arabidopsis and human are divided in sensor, TMD, linker, kinase and RNase domains (upper panel). Upon sensing the unfolded settings (indicated by green circle) by sensor domains, IRE1s were activated to process their mRNA targets (lower panel). Blue box (lower panel) represents the functional conservation between bZIP60 and HAC1p, as reported. The red box in the lower panel indicates the divergence among HAC1, bZIP60 and XBP1, demonstrated by non-permission of heterogeneous processing/interactions and by the inability of XBP1 to replace HAC1p in yeast. Black boxes (upper panel) indicate conservation found in IRE1 orthologues, including the heterogeneous formation of IRE-mediated foci, the interaction of IRE1B with IRE1p and the same molecular mechanism underlying responses of cytosolic domains of IRE1s to specific inhibitors. Red circles labelled with P indicate the phosphorylation of IRE1 orthologues in their kinase domains (upper panel), and a red circle indicates the unconventional intron in bZIP60 U, which is omitted in HAC1 U and and XBP1 U (lower panel).
Paper: Divergence and Conservation of the Major UPR Branch IRE1-bZIP Signaling Pathway across Eukaryotes. Lingrui Zhang, et al. Sci Rep. 2016;6:27362. PMC4891664, Figure 5
Pathway figure: Divergence and Conservation of the Major UPR Branch IRE1-bZIP Signaling Pathway across Eukaryotes
